benz(a)anthracene (part 4 of 4)
Mus musculus, Comparative Toxicogenomics Database, MeSH C030935

- [Benzo(a)pyrene co-treated with benz(a)anthracene co-treated with benzo(b)fluoranthene co-treated with chrysene] results in decreased expression of RNF144A mRNA (PMID 27858113)
- [Benzo(a)pyrene co-treated with benz(a)anthracene co-treated with benzo(b)fluoranthene co-treated with chrysene] results in increased expression of RNF169 mRNA (PMID 27858113)
- [Benzo(a)pyrene co-treated with benz(a)anthracene co-treated with benzo(b)fluoranthene co-treated with chrysene] results in decreased expression of RNU2-10 mRNA (PMID 27858113)
- [Benzo(a)pyrene co-treated with benz(a)anthracene co-treated with benzo(b)fluoranthene co-treated with chrysene] results in decreased expression of ROCK2 mRNA (PMID 27858113)
- [Benzo(a)pyrene co-treated with benz(a)anthracene co-treated with benzo(b)fluoranthene co-treated with chrysene] results in increased expression of RORC mRNA (PMID 27858113)
- [Benzo(a)pyrene co-treated with benz(a)anthracene co-treated with benzo(b)fluoranthene co-treated with chrysene] results in increased expression of RPAP2 mRNA (PMID 27858113)
- [Benzo(a)pyrene co-treated with benz(a)anthracene co-treated with benzo(b)fluoranthene co-treated with chrysene] results in increased expression of RPS27L mRNA (PMID 27858113)
- [Benzo(a)pyrene co-treated with benz(a)anthracene co-treated with benzo(b)fluoranthene co-treated with chrysene] results in increased expression of RRM1 mRNA (PMID 27858113)
- [Benzo(a)pyrene co-treated with benz(a)anthracene co-treated with benzo(b)fluoranthene co-treated with chrysene] results in increased expression of RRM2 mRNA (PMID 27858113)
- [Benzo(a)pyrene co-treated with benz(a)anthracene co-treated with benzo(b)fluoranthene co-treated with chrysene] results in decreased expression of RRP1 mRNA (PMID 27858113)
- [Benzo(a)pyrene co-treated with benz(a)anthracene co-treated with benzo(b)fluoranthene co-treated with chrysene] results in decreased expression of RS1 mRNA (PMID 27858113)
- [Benzo(a)pyrene co-treated with benz(a)anthracene co-treated with benzo(b)fluoranthene co-treated with chrysene] results in decreased expression of RS5-8S1 mRNA (PMID 27858113)
- [Benzo(a)pyrene co-treated with benz(a)anthracene co-treated with benzo(b)fluoranthene co-treated with chrysene] results in decreased expression of RTP3 mRNA (PMID 27858113)
- [Benzo(a)pyrene co-treated with benz(a)anthracene co-treated with benzo(b)fluoranthene co-treated with chrysene] results in decreased expression of RUFY2 mRNA (PMID 27858113)
- [Benzo(a)pyrene co-treated with benz(a)anthracene co-treated with benzo(b)fluoranthene co-treated with chrysene] results in decreased expression of S100A14 mRNA (PMID 27858113)
- [Benzo(a)pyrene co-treated with benz(a)anthracene co-treated with benzo(b)fluoranthene co-treated with chrysene] results in decreased expression of S100A6 mRNA (PMID 27858113)
- [Benzo(a)pyrene co-treated with benz(a)anthracene co-treated with benzo(b)fluoranthene co-treated with chrysene] results in decreased expression of S1PR1 mRNA (PMID 27858113)
- [Benzo(a)pyrene co-treated with benz(a)anthracene co-treated with benzo(b)fluoranthene co-treated with chrysene] results in increased expression of SAC3D1 mRNA (PMID 27858113)
- [Benzo(a)pyrene co-treated with benz(a)anthracene co-treated with benzo(b)fluoranthene co-treated with chrysene] results in decreased expression of SCD1 mRNA (PMID 27858113)
- [Benzo(a)pyrene co-treated with benz(a)anthracene co-treated with benzo(b)fluoranthene co-treated with chrysene] results in increased expression of SCN3B mRNA (PMID 27858113)
- [Benzo(a)pyrene co-treated with benz(a)anthracene co-treated with benzo(b)fluoranthene co-treated with chrysene] results in increased expression of SDF4 mRNA (PMID 27858113)
- [Benzo(a)pyrene co-treated with benz(a)anthracene co-treated with benzo(b)fluoranthene co-treated with chrysene] results in increased expression of SEC1 mRNA (PMID 27858113)
- [Benzo(a)pyrene co-treated with benz(a)anthracene co-treated with benzo(b)fluoranthene co-treated with chrysene] results in increased expression of SELL mRNA (PMID 27858113)
- [Benzo(a)pyrene co-treated with benz(a)anthracene co-treated with benzo(b)fluoranthene co-treated with chrysene] results in increased expression of SEMA3C mRNA (PMID 27858113)
- [Benzo(a)pyrene co-treated with benz(a)anthracene co-treated with benzo(b)fluoranthene co-treated with chrysene] results in decreased expression of SEPTIN11 mRNA (PMID 27858113)
- [Benzo(a)pyrene co-treated with benz(a)anthracene co-treated with benzo(b)fluoranthene co-treated with chrysene] results in decreased expression of SEPTIN3 mRNA (PMID 27858113)
- [Benzo(a)pyrene co-treated with benz(a)anthracene co-treated with benzo(b)fluoranthene co-treated with chrysene] results in increased expression of SERP2 mRNA (PMID 27858113)
- [Benzo(a)pyrene co-treated with benz(a)anthracene co-treated with benzo(b)fluoranthene co-treated with chrysene] results in increased expression of SERPINA3F mRNA (PMID 27858113)
- [Benzo(a)pyrene co-treated with benz(a)anthracene co-treated with benzo(b)fluoranthene co-treated with chrysene] results in increased expression of SERPINA3G mRNA (PMID 27858113)
- [Benzo(a)pyrene co-treated with benz(a)anthracene co-treated with benzo(b)fluoranthene co-treated with chrysene] results in increased expression of SERPINB10 mRNA (PMID 27858113)
- [Benzo(a)pyrene co-treated with benz(a)anthracene co-treated with benzo(b)fluoranthene co-treated with chrysene] results in increased expression of SERPINB1A mRNA (PMID 27858113)
- [Benzo(a)pyrene co-treated with benz(a)anthracene co-treated with benzo(b)fluoranthene co-treated with chrysene] results in increased expression of SERPINE1 mRNA (PMID 27858113)
- [Benzo(a)pyrene co-treated with benz(a)anthracene co-treated with benzo(b)fluoranthene co-treated with chrysene] results in decreased expression of SERTAD2 mRNA (PMID 27858113)
- [Benzo(a)pyrene co-treated with benz(a)anthracene co-treated with benzo(b)fluoranthene co-treated with chrysene] results in increased expression of SESN2 mRNA (PMID 27858113)
- [Benzo(a)pyrene co-treated with benz(a)anthracene co-treated with benzo(b)fluoranthene co-treated with chrysene] results in decreased expression of SETD1B mRNA (PMID 27858113)
- [Benzo(a)pyrene co-treated with benz(a)anthracene co-treated with benzo(b)fluoranthene co-treated with chrysene] results in decreased expression of SFI1 mRNA (PMID 27858113)
- [Benzo(a)pyrene co-treated with benz(a)anthracene co-treated with benzo(b)fluoranthene co-treated with chrysene] results in decreased expression of SFXN2 mRNA (PMID 27858113)
- [Benzo(a)pyrene co-treated with benz(a)anthracene co-treated with benzo(b)fluoranthene co-treated with chrysene] results in decreased expression of SGMS1 mRNA (PMID 27858113)
- [Benzo(a)pyrene co-treated with benz(a)anthracene co-treated with benzo(b)fluoranthene co-treated with chrysene] results in decreased expression of SH3D19 mRNA (PMID 27858113)
- [Benzo(a)pyrene co-treated with benz(a)anthracene co-treated with benzo(b)fluoranthene co-treated with chrysene] results in decreased expression of SH3PXD2A mRNA (PMID 27858113)
- [Benzo(a)pyrene co-treated with benz(a)anthracene co-treated with benzo(b)fluoranthene co-treated with chrysene] results in decreased expression of SHC4 mRNA (PMID 27858113)
- [Benzo(a)pyrene co-treated with benz(a)anthracene co-treated with benzo(b)fluoranthene co-treated with chrysene] results in decreased expression of SIGLECH mRNA (PMID 27858113)
- [Benzo(a)pyrene co-treated with benz(a)anthracene co-treated with benzo(b)fluoranthene co-treated with chrysene] results in increased expression of SLC19A2 mRNA (PMID 27858113)
- [Benzo(a)pyrene co-treated with benz(a)anthracene co-treated with benzo(b)fluoranthene co-treated with chrysene] results in increased expression of SLC25A33 mRNA (PMID 27858113)
- [Benzo(a)pyrene co-treated with benz(a)anthracene co-treated with benzo(b)fluoranthene co-treated with chrysene] results in decreased expression of SLC26A10 mRNA (PMID 27858113)
- [Benzo(a)pyrene co-treated with benz(a)anthracene co-treated with benzo(b)fluoranthene co-treated with chrysene] results in decreased expression of SLC26A4 mRNA (PMID 27858113)
- [Benzo(a)pyrene co-treated with benz(a)anthracene co-treated with benzo(b)fluoranthene co-treated with chrysene] results in increased expression of SLC2A6 mRNA (PMID 27858113)
- [Benzo(a)pyrene co-treated with benz(a)anthracene co-treated with benzo(b)fluoranthene co-treated with chrysene] results in increased expression of SLC2A9 mRNA (PMID 27858113)
- [Benzo(a)pyrene co-treated with benz(a)anthracene co-treated with benzo(b)fluoranthene co-treated with chrysene] results in increased expression of SLC30A1 mRNA (PMID 27858113)
- [Benzo(a)pyrene co-treated with benz(a)anthracene co-treated with benzo(b)fluoranthene co-treated with chrysene] results in increased expression of SLC35G2 mRNA (PMID 27858113)
- [Benzo(a)pyrene co-treated with benz(a)anthracene co-treated with benzo(b)fluoranthene co-treated with chrysene] results in decreased expression of SLC45A4 mRNA (PMID 27858113)
- [Benzo(a)pyrene co-treated with benz(a)anthracene co-treated with benzo(b)fluoranthene co-treated with chrysene] results in increased expression of SLC46A3 mRNA (PMID 27858113)
- [Benzo(a)pyrene co-treated with benz(a)anthracene co-treated with benzo(b)fluoranthene co-treated with chrysene] results in decreased expression of SLC5A12 mRNA (PMID 27858113)
- [Benzo(a)pyrene co-treated with benz(a)anthracene co-treated with benzo(b)fluoranthene co-treated with chrysene] results in decreased expression of SLC5A3 mRNA (PMID 27858113)
- [Benzo(a)pyrene co-treated with benz(a)anthracene co-treated with benzo(b)fluoranthene co-treated with chrysene] results in increased expression of SLC66A3 mRNA (PMID 27858113)
- [Benzo(a)pyrene co-treated with benz(a)anthracene co-treated with benzo(b)fluoranthene co-treated with chrysene] results in decreased expression of SLC8A1 mRNA (PMID 27858113)
- [Benzo(a)pyrene co-treated with benz(a)anthracene co-treated with benzo(b)fluoranthene co-treated with chrysene] results in decreased expression of SMARCA5-PS mRNA (PMID 27858113)
- [Benzo(a)pyrene co-treated with benz(a)anthracene co-treated with benzo(b)fluoranthene co-treated with chrysene] results in increased expression of SMPD2 mRNA (PMID 27858113)
- [Benzo(a)pyrene co-treated with benz(a)anthracene co-treated with benzo(b)fluoranthene co-treated with chrysene] results in decreased expression of SNAP23 mRNA (PMID 27858113)
- [Benzo(a)pyrene co-treated with benz(a)anthracene co-treated with benzo(b)fluoranthene co-treated with chrysene] results in increased expression of SNAP47 mRNA (PMID 27858113)
- [Benzo(a)pyrene co-treated with benz(a)anthracene co-treated with benzo(b)fluoranthene co-treated with chrysene] results in decreased expression of SNORD123 mRNA (PMID 27858113)
- [Benzo(a)pyrene co-treated with benz(a)anthracene co-treated with benzo(b)fluoranthene co-treated with chrysene] results in decreased expression of SNTB1 mRNA (PMID 27858113)
- [Benzo(a)pyrene co-treated with benz(a)anthracene co-treated with benzo(b)fluoranthene co-treated with chrysene] results in increased expression of SORD mRNA (PMID 27858113)
- [Benzo(a)pyrene co-treated with benz(a)anthracene co-treated with benzo(b)fluoranthene co-treated with chrysene] results in decreased expression of SOX17 mRNA (PMID 27858113)
- [Benzo(a)pyrene co-treated with benz(a)anthracene co-treated with benzo(b)fluoranthene co-treated with chrysene] results in increased expression of SOX4 mRNA (PMID 27858113)
- [Benzo(a)pyrene co-treated with benz(a)anthracene co-treated with benzo(b)fluoranthene co-treated with chrysene] results in increased expression of SPC25 mRNA (PMID 27858113)
- [Benzo(a)pyrene co-treated with benz(a)anthracene co-treated with benzo(b)fluoranthene co-treated with chrysene] results in decreased expression of SPCS2 mRNA (PMID 27858113)
- [Benzo(a)pyrene co-treated with benz(a)anthracene co-treated with benzo(b)fluoranthene co-treated with chrysene] results in decreased expression of SPIN1 mRNA (PMID 27858113)
- [Benzo(a)pyrene co-treated with benz(a)anthracene co-treated with benzo(b)fluoranthene co-treated with chrysene] results in decreased expression of SPON2 mRNA (PMID 27858113)
- [Benzo(a)pyrene co-treated with benz(a)anthracene co-treated with benzo(b)fluoranthene co-treated with chrysene] results in decreased expression of SPTBN1 mRNA (PMID 27858113)
- [Benzo(a)pyrene co-treated with benz(a)anthracene co-treated with benzo(b)fluoranthene co-treated with chrysene] results in increased expression of SRGN mRNA (PMID 27858113)
- [Benzo(a)pyrene co-treated with benz(a)anthracene co-treated with benzo(b)fluoranthene co-treated with chrysene] results in increased expression of SRPK3 mRNA (PMID 27858113)
- [Benzo(a)pyrene co-treated with benz(a)anthracene co-treated with benzo(b)fluoranthene co-treated with chrysene] results in decreased expression of SRRM2 mRNA (PMID 27858113)
- [Benzo(a)pyrene co-treated with benz(a)anthracene co-treated with benzo(b)fluoranthene co-treated with chrysene] results in decreased expression of SSB mRNA (PMID 27858113)
- [Benzo(a)pyrene co-treated with benz(a)anthracene co-treated with benzo(b)fluoranthene co-treated with chrysene] results in increased expression of SSPN mRNA (PMID 27858113)
- [Benzo(a)pyrene co-treated with benz(a)anthracene co-treated with benzo(b)fluoranthene co-treated with chrysene] results in decreased expression of SSR3 mRNA (PMID 27858113)
- [Benzo(a)pyrene co-treated with benz(a)anthracene co-treated with benzo(b)fluoranthene co-treated with chrysene] results in decreased expression of ST6GALNAC1 mRNA (PMID 27858113)
- [Benzo(a)pyrene co-treated with benz(a)anthracene co-treated with benzo(b)fluoranthene co-treated with chrysene] results in increased expression of ST8SIA4 mRNA (PMID 27858113)
- [Benzo(a)pyrene co-treated with benz(a)anthracene co-treated with benzo(b)fluoranthene co-treated with chrysene] results in decreased expression of STAU2 mRNA (PMID 27858113)
- [Benzo(a)pyrene co-treated with benz(a)anthracene co-treated with benzo(b)fluoranthene co-treated with chrysene] results in increased expression of STFA1 mRNA (PMID 27858113)
- [Benzo(a)pyrene co-treated with benz(a)anthracene co-treated with benzo(b)fluoranthene co-treated with chrysene] results in decreased expression of SYNE2 mRNA (PMID 27858113)
- [Benzo(a)pyrene co-treated with benz(a)anthracene co-treated with benzo(b)fluoranthene co-treated with chrysene] results in decreased expression of SYT10 mRNA (PMID 27858113)
- [Benzo(a)pyrene co-treated with benz(a)anthracene co-treated with benzo(b)fluoranthene co-treated with chrysene] results in decreased expression of SYT15 mRNA (PMID 27858113)
- [Benzo(a)pyrene co-treated with benz(a)anthracene co-treated with benzo(b)fluoranthene co-treated with chrysene] results in decreased expression of TAB2 mRNA (PMID 27858113)
- [Benzo(a)pyrene co-treated with benz(a)anthracene co-treated with benzo(b)fluoranthene co-treated with chrysene] results in decreased expression of TAF1 mRNA (PMID 27858113)
- [Benzo(a)pyrene co-treated with benz(a)anthracene co-treated with benzo(b)fluoranthene co-treated with chrysene] results in increased expression of TAP1 mRNA (PMID 27858113)
- [Benzo(a)pyrene co-treated with benz(a)anthracene co-treated with benzo(b)fluoranthene co-treated with chrysene] results in decreased expression of TBX21 mRNA (PMID 27858113)
- [Benzo(a)pyrene co-treated with benz(a)anthracene co-treated with benzo(b)fluoranthene co-treated with chrysene] results in decreased expression of TCEA3 mRNA (PMID 27858113)
- [Benzo(a)pyrene co-treated with benz(a)anthracene co-treated with benzo(b)fluoranthene co-treated with chrysene] results in increased expression of TCF19 mRNA (PMID 27858113)
- [Benzo(a)pyrene co-treated with benz(a)anthracene co-treated with benzo(b)fluoranthene co-treated with chrysene] results in decreased expression of TCF7L2 mRNA (PMID 27858113)
- [Benzo(a)pyrene co-treated with benz(a)anthracene co-treated with benzo(b)fluoranthene co-treated with chrysene] results in decreased expression of TCOF1 mRNA (PMID 27858113)
- [Benzo(a)pyrene co-treated with benz(a)anthracene co-treated with benzo(b)fluoranthene co-treated with chrysene] results in increased expression of TDRP mRNA (PMID 27858113)
- [Benzo(a)pyrene co-treated with benz(a)anthracene co-treated with benzo(b)fluoranthene co-treated with chrysene] results in increased expression of TEC mRNA (PMID 27858113)
- [Benzo(a)pyrene co-treated with benz(a)anthracene co-treated with benzo(b)fluoranthene co-treated with chrysene] results in decreased expression of TECPR1 mRNA (PMID 27858113)
- [Benzo(a)pyrene co-treated with benz(a)anthracene co-treated with benzo(b)fluoranthene co-treated with chrysene] results in increased expression of TEF mRNA (PMID 27858113)
- [Benzo(a)pyrene co-treated with benz(a)anthracene co-treated with benzo(b)fluoranthene co-treated with chrysene] results in increased expression of TEX11 mRNA (PMID 27858113)
- [Benzo(a)pyrene co-treated with benz(a)anthracene co-treated with benzo(b)fluoranthene co-treated with chrysene] results in decreased expression of TFCP2L1 mRNA (PMID 27858113)
- [Benzo(a)pyrene co-treated with benz(a)anthracene co-treated with benzo(b)fluoranthene co-treated with chrysene] results in decreased expression of THBS1 mRNA (PMID 27858113)
- [Benzo(a)pyrene co-treated with benz(a)anthracene co-treated with benzo(b)fluoranthene co-treated with chrysene] results in decreased expression of THRAP3 mRNA (PMID 27858113)
- [Benzo(a)pyrene co-treated with benz(a)anthracene co-treated with benzo(b)fluoranthene co-treated with chrysene] results in decreased expression of THSD4 mRNA (PMID 27858113)
- [Benzo(a)pyrene co-treated with benz(a)anthracene co-treated with benzo(b)fluoranthene co-treated with chrysene] results in decreased expression of THSD7A mRNA (PMID 27858113)
- [Benzo(a)pyrene co-treated with benz(a)anthracene co-treated with benzo(b)fluoranthene co-treated with chrysene] results in increased expression of THYN1 mRNA (PMID 27858113)
- [Benzo(a)pyrene co-treated with benz(a)anthracene co-treated with benzo(b)fluoranthene co-treated with chrysene] results in increased expression of TLCD3B mRNA (PMID 27858113)
- [Benzo(a)pyrene co-treated with benz(a)anthracene co-treated with benzo(b)fluoranthene co-treated with chrysene] results in decreased expression of TLN1 mRNA (PMID 27858113)
- [Benzo(a)pyrene co-treated with benz(a)anthracene co-treated with benzo(b)fluoranthene co-treated with chrysene] results in decreased expression of TMEFF2 mRNA (PMID 27858113)
- [Benzo(a)pyrene co-treated with benz(a)anthracene co-treated with benzo(b)fluoranthene co-treated with chrysene] results in decreased expression of TMEM171 mRNA (PMID 27858113)
- [Benzo(a)pyrene co-treated with benz(a)anthracene co-treated with benzo(b)fluoranthene co-treated with chrysene] results in decreased expression of TMEM245 mRNA (PMID 27858113)
- [Benzo(a)pyrene co-treated with benz(a)anthracene co-treated with benzo(b)fluoranthene co-treated with chrysene] results in decreased expression of TMEM42 mRNA (PMID 27858113)
- [Benzo(a)pyrene co-treated with benz(a)anthracene co-treated with benzo(b)fluoranthene co-treated with chrysene] results in decreased expression of TNC mRNA (PMID 27858113)
- [Benzo(a)pyrene co-treated with benz(a)anthracene co-treated with benzo(b)fluoranthene co-treated with chrysene] results in increased expression of TNFRSF10B mRNA (PMID 27858113)
- [Benzo(a)pyrene co-treated with benz(a)anthracene co-treated with benzo(b)fluoranthene co-treated with chrysene] results in increased expression of TNFSF10 mRNA (PMID 27858113)
- [Benzo(a)pyrene co-treated with benz(a)anthracene co-treated with benzo(b)fluoranthene co-treated with chrysene] results in decreased expression of TOX4 mRNA (PMID 27858113)
- [Benzo(a)pyrene co-treated with benz(a)anthracene co-treated with benzo(b)fluoranthene co-treated with chrysene] results in decreased expression of TPK1 mRNA (PMID 27858113)
- [Benzo(a)pyrene co-treated with benz(a)anthracene co-treated with benzo(b)fluoranthene co-treated with chrysene] results in decreased expression of TPSB2 mRNA (PMID 27858113)
- [Benzo(a)pyrene co-treated with benz(a)anthracene co-treated with benzo(b)fluoranthene co-treated with chrysene] results in increased expression of TRAF3IP3 mRNA (PMID 27858113)
- [Benzo(a)pyrene co-treated with benz(a)anthracene co-treated with benzo(b)fluoranthene co-treated with chrysene] results in increased expression of TRIB2 mRNA (PMID 27858113)
- [Benzo(a)pyrene co-treated with benz(a)anthracene co-treated with benzo(b)fluoranthene co-treated with chrysene] results in decreased expression of TRIM35 mRNA (PMID 27858113)
- benz(a)anthracene promotes the reaction [Benzo(a)pyrene results in increased expression of TRP53 protein] (PMID 22120587)
- [Benzo(a)pyrene co-treated with benz(a)anthracene co-treated with benzo(b)fluoranthene co-treated with chrysene] results in decreased expression of TRP53 mRNA (PMID 27858113)
- [Benzo(a)pyrene co-treated with benz(a)anthracene co-treated with benzo(b)fluoranthene co-treated with chrysene] results in increased expression of TRP53INP1 mRNA (PMID 27858113)
- [Benzo(a)pyrene co-treated with benz(a)anthracene co-treated with benzo(b)fluoranthene co-treated with chrysene] results in increased expression of TRPV4 mRNA (PMID 27858113)
- [Benzo(a)pyrene co-treated with benz(a)anthracene co-treated with benzo(b)fluoranthene co-treated with chrysene] results in increased expression of TSC22D1 mRNA (PMID 27858113)
- [Benzo(a)pyrene co-treated with benz(a)anthracene co-treated with benzo(b)fluoranthene co-treated with chrysene] results in increased expression of TSPAN17 mRNA (PMID 27858113)
- [Benzo(a)pyrene co-treated with benz(a)anthracene co-treated with benzo(b)fluoranthene co-treated with chrysene] results in decreased expression of TSPAN18 mRNA (PMID 27858113)
- [Benzo(a)pyrene co-treated with benz(a)anthracene co-treated with benzo(b)fluoranthene co-treated with chrysene] results in increased expression of TSPAN4 mRNA (PMID 27858113)
- [Benzo(a)pyrene co-treated with benz(a)anthracene co-treated with benzo(b)fluoranthene co-treated with chrysene] results in decreased expression of TTC7 mRNA (PMID 27858113)
- [Benzo(a)pyrene co-treated with benz(a)anthracene co-treated with benzo(b)fluoranthene co-treated with chrysene] results in decreased expression of TTL mRNA (PMID 27858113)
- [Benzo(a)pyrene co-treated with benz(a)anthracene co-treated with benzo(b)fluoranthene co-treated with chrysene] results in decreased expression of TUG1 mRNA (PMID 27858113)
- [Benzo(a)pyrene co-treated with benz(a)anthracene co-treated with benzo(b)fluoranthene co-treated with chrysene] results in increased expression of TULP4 mRNA (PMID 27858113)
- [Benzo(a)pyrene co-treated with benz(a)anthracene co-treated with benzo(b)fluoranthene co-treated with chrysene] results in decreased expression of TXLNA mRNA (PMID 27858113)
- [Benzo(a)pyrene co-treated with benz(a)anthracene co-treated with benzo(b)fluoranthene co-treated with chrysene] results in increased expression of UCP1 mRNA (PMID 27858113)
- [Benzo(a)pyrene co-treated with benz(a)anthracene co-treated with benzo(b)fluoranthene co-treated with chrysene] results in decreased expression of UPK1A mRNA (PMID 27858113)
- [Benzo(a)pyrene co-treated with benz(a)anthracene co-treated with benzo(b)fluoranthene co-treated with chrysene] results in decreased expression of UPK3A mRNA (PMID 27858113)
- [Benzo(a)pyrene co-treated with benz(a)anthracene co-treated with benzo(b)fluoranthene co-treated with chrysene] results in increased expression of USP2 mRNA (PMID 27858113)
- [Benzo(a)pyrene co-treated with benz(a)anthracene co-treated with benzo(b)fluoranthene co-treated with chrysene] results in decreased expression of UTP14A mRNA (PMID 27858113)
- [Benzo(a)pyrene co-treated with benz(a)anthracene co-treated with benzo(b)fluoranthene co-treated with chrysene] results in decreased expression of UTRN mRNA (PMID 27858113)
- [Benzo(a)pyrene co-treated with benz(a)anthracene co-treated with benzo(b)fluoranthene co-treated with chrysene] results in decreased expression of VASH1 mRNA (PMID 27858113)
- [Benzo(a)pyrene co-treated with benz(a)anthracene co-treated with benzo(b)fluoranthene co-treated with chrysene] results in decreased expression of VPS16 mRNA (PMID 27858113)
- [Benzo(a)pyrene co-treated with benz(a)anthracene co-treated with benzo(b)fluoranthene co-treated with chrysene] results in increased expression of VPS39 mRNA (PMID 27858113)
- [Benzo(a)pyrene co-treated with benz(a)anthracene co-treated with benzo(b)fluoranthene co-treated with chrysene] results in increased expression of VRK2 mRNA (PMID 27858113)
- [Benzo(a)pyrene co-treated with benz(a)anthracene co-treated with benzo(b)fluoranthene co-treated with chrysene] results in increased expression of VSIR mRNA (PMID 27858113)
- [Benzo(a)pyrene co-treated with benz(a)anthracene co-treated with benzo(b)fluoranthene co-treated with chrysene] results in decreased expression of WASL mRNA (PMID 27858113)
- [Benzo(a)pyrene co-treated with benz(a)anthracene co-treated with benzo(b)fluoranthene co-treated with chrysene] results in increased expression of WEE1 mRNA (PMID 27858113)
- [Benzo(a)pyrene co-treated with benz(a)anthracene co-treated with benzo(b)fluoranthene co-treated with chrysene] results in increased expression of WFDC12 mRNA (PMID 27858113)
- [Benzo(a)pyrene co-treated with benz(a)anthracene co-treated with benzo(b)fluoranthene co-treated with chrysene] results in decreased expression of XBP1 mRNA (PMID 27858113)
- [Benzo(a)pyrene co-treated with benz(a)anthracene co-treated with benzo(b)fluoranthene co-treated with chrysene] results in decreased expression of XPNPEP2 mRNA (PMID 27858113)
- [Benzo(a)pyrene co-treated with benz(a)anthracene co-treated with benzo(b)fluoranthene co-treated with chrysene] results in increased expression of YPEL5 mRNA (PMID 27858113)
- [Benzo(a)pyrene co-treated with benz(a)anthracene co-treated with benzo(b)fluoranthene co-treated with chrysene] results in decreased expression of YWHAZ mRNA (PMID 27858113)
- [Benzo(a)pyrene co-treated with benz(a)anthracene co-treated with benzo(b)fluoranthene co-treated with chrysene] results in decreased expression of ZFP280D mRNA (PMID 27858113)
- [Benzo(a)pyrene co-treated with benz(a)anthracene co-treated with benzo(b)fluoranthene co-treated with chrysene] results in decreased expression of ZFP33B mRNA (PMID 27858113)
- [Benzo(a)pyrene co-treated with benz(a)anthracene co-treated with benzo(b)fluoranthene co-treated with chrysene] results in increased expression of ZFP346 mRNA (PMID 27858113)
- [Benzo(a)pyrene co-treated with benz(a)anthracene co-treated with benzo(b)fluoranthene co-treated with chrysene] results in increased expression of ZFP365 mRNA (PMID 27858113)
- [Benzo(a)pyrene co-treated with benz(a)anthracene co-treated with benzo(b)fluoranthene co-treated with chrysene] results in increased expression of ZFP367 mRNA (PMID 27858113)
- [Benzo(a)pyrene co-treated with benz(a)anthracene co-treated with benzo(b)fluoranthene co-treated with chrysene] results in decreased expression of ZFP62 mRNA (PMID 27858113)
- [Benzo(a)pyrene co-treated with benz(a)anthracene co-treated with benzo(b)fluoranthene co-treated with chrysene] results in decreased expression of ZFP628 mRNA (PMID 27858113)
- [Benzo(a)pyrene co-treated with benz(a)anthracene co-treated with benzo(b)fluoranthene co-treated with chrysene] results in increased expression of ZMAT3 mRNA (PMID 27858113)
- [Benzo(a)pyrene co-treated with benz(a)anthracene co-treated with benzo(b)fluoranthene co-treated with chrysene] results in decreased expression of ZMYND15 mRNA (PMID 27858113)
- [Benzo(a)pyrene co-treated with benz(a)anthracene co-treated with benzo(b)fluoranthene co-treated with chrysene] results in decreased expression of ZMYND8 mRNA (PMID 27858113)

Effects on cell and tissue processes:
- benz(a)anthracene results in increased DNA modification, in Lung (PMID 26377693)
